# Acute Myeloid Leukemia (part 1 of 3)
Organism: Homo sapiens
SIGNOR pathway: SIGNOR-AML

Causal relations, from stimulus to outcome:
glucose (chemical) [extracellular] down-regulates the activity of AMPK (complex) (indirect).
  Evidence (PMID 18477450; Mus musculus, myoblast): Glucose restriction (GR) impaired differentiation of skeletal myoblasts and was associated with activation of the AMP-activated protein kinase (AMPK).

midostaurin (chemical) [extracellular] down-regulates the activity of FLT3 [receptor] by chemical inhibition.
  Evidence (PMID 12124173; in vitro): PKC412 is a potent inhibitor of mutant FLT3 and is a candidate for testing as an antileukemia agent in AML patients with mutant FLT3 receptors.

KITLG (Kit ligand) [extracellular] up-regulates the activity of KIT [receptor] by binding.
  Evidence (PMID 17259966; Homo sapiens): The most relevant and still unique mast-cell growth factor is SCF, which is the ligand of KIT, a receptor with tyrosine-kinase activity that is expressed on the surface of all human and murine mast cells

KITLG [extracellular] up-regulates KIT [receptor] by binding.
  Evidence (PMID 1698556; Homo sapiens): We have also provided biological and physical evidence that scf is a ligand for the c-kit receptor.

FLT3LG (Fms-related tyrosine kinase 3 ligand) [extracellular] up-regulates FLT3 [receptor] by binding.
  Evidence (PMID 12681969; Homo sapiens, leukemia cell): Flt3 is activated by binding of its natural flt3-ligand (flt3-l),
  Evidence (PMID 10080542; Homo sapiens): Flt3 ligand (fl) is an early-acting potent co-stimulatory cytokine that regulates proliferation and differentiation of a number of blood cell lineages. Its receptor flt3/flk2 belongs to class iii receptor tyrosine kinases that also include the receptors for colony-stimulating factor 1

NOTCH (protein family: NOTCH1, NOTCH2, NOTCH4, NOTCH3) [receptor] increases the expression of HES1 [nuclear factor] by transcriptional regulation (indirect).
  Evidence (PMID 32195003; Homo sapiens): Notch signaling is initiated by the interaction of Notch ligands and receptors on adjacent cells, which further triggers two proteolytic cleavage events. The first cleavage releases a functional extracellular domain (NECD); the second cleavage, mediated by γ-secretase, releases the intracellular domain (NICD) into the cytoplasm. The NICD then translocates to the nucleus, binds to the transcription factor CBF/Su (H)/LAG-2 (CSL), and recruits Mastermind-like protein 1 and p300/CBP to induce transcription of Notch target genes, including Hes1, p21, Akt, cyclin D1, and mTOR

diarsenic trioxide (chemical) destabilizes PML-RARalpha (fusion protein) by chemical inhibition.
  Evidence (PMID 24344243; Homo sapiens): ATO was shown to degrade PML-RARa via its PML moiety further reinforcing the idea that APL is addicted to the PML-RARa oncoprotein

MEN1 (Menin) up-regulates Proliferation (phenotype) (indirect).
  Evidence (PMID 16415155; Mus musculus): We also found that menin is important for the proliferation of MLL oncoprotein-transformed myeloid cells, pointing to a paradoxically oncogenic role for the tumor suppressor menin in proliferation of transformed myeloid cells.

MEN1 up-regulates the activity of MLL-AF4 (fusion protein) by binding.
  Evidence (PMID 16239140; Mus musculus, myeloid progenitor cell): We demonstrate here that oncogenic MLL fusion proteins retain an ability to stably associate with menin through a high-affinity, amino-terminal, conserved binding motif and that this interaction is required for the initiation of MLL-mediated leukemogenesis.These results demonstrate that a human oncoprotein is critically dependent on direct physical interaction with a tumor suppressor protein for its oncogenic activity[...].

MEN1 up-regulates the activity of MLL-AF9 (fusion protein) by binding.
  Evidence (PMID 16239140; Mus musculus, myeloid progenitor cell): We demonstrate here that oncogenic MLL fusion proteins retain an ability to stably associate with menin through a high-affinity, amino-terminal, conserved binding motif and that this interaction is required for the initiation of MLL-mediated leukemogenesis.These results demonstrate that a human oncoprotein is critically dependent on direct physical interaction with a tumor suppressor protein for its oncogenic activity[...].

MEN1 up-regulates the activity of MLL-ENL (fusion protein) by binding.
  Evidence (PMID 16239140; Mus musculus, myeloid progenitor cell): We demonstrate here that oncogenic MLL fusion proteins retain an ability to stably associate with menin through a high-affinity, amino-terminal, conserved binding motif and that this interaction is required for the initiation of MLL-mediated leukemogenesis.These results demonstrate that a human oncoprotein is critically dependent on direct physical interaction with a tumor suppressor protein for its oncogenic activity[...].

MEN1 up-regulates the activity of MLL Fusion (fusion protein) by binding.
  Evidence (PMID 16239140; Mus musculus, myeloid progenitor cell): We demonstrate here that oncogenic MLL fusion proteins retain an ability to stably associate with menin through a high-affinity, amino-terminal, conserved binding motif and that this interaction is required for the initiation of MLL-mediated leukemogenesis.These results demonstrate that a human oncoprotein is critically dependent on direct physical interaction with a tumor suppressor protein for its oncogenic activity.

RAD21 (Double-strand-break repair protein rad21 homolog) represses the expression of RUNX1 [nuclear factor] by transcriptional regulation.
  Evidence (PMID 24321385; Homo sapiens): We observed that depletion of RAD21 (but not CTCF) enhanced RUNX1 transcription in human HL-60 myelocytic leukemia cells

NPM1 (Nucleophosmin) represses the expression of HOXA9 [nuclear factor] by transcriptional regulation.
  Evidence (PMID 30205049; Homo sapiens): In AML cells, NPM1 mutations result in abnormal cytoplasmic localization of the mutant protein (NPM1c); however, it is unknown whether NPM1c is required to maintain the leukemic state. Here, we show that loss of NPM1c from the cytoplasm, either through nuclear relocalization or targeted degradation, results in immediate downregulation of homeobox (HOX) genes followed by differentiation.

NPM1 up-regulates the activity of CDKN2A by binding.
  Evidence (PMID 16199867; Mus musculus): The Arf-NPM interaction seems to be critical in regulating the stability of both proteins. Arf, in fact, induces polyubiquitination and degradation of NPM and inhibits its effects on ribogenesis (18). NPM, instead, protects Arf from degradation and, surprisingly, antagonizes its ability to inhibit cell division

NPM1 up-regulates the quantity of FBXW7 by binding.
  Evidence (PMID 18625840; Mus musculus, MEF cell): We report here that NPM regulates turnover of the c-Myc oncoprotein by acting on the F-box protein Fbw7 , a component of the E3 ligase complex involved in the ubiquitination and proteasome degradation of c-Myc. NPM was required for nucleolar localization and stabili- zation of Fbw7

PIM1 (Serine/threonine-protein kinase pim-1) up-regulates the quantity of FLT3 [receptor] by phosphorylation at Tyr591 (SSDNEYFyVDFREYE).
  Evidence (PMID 24040307; Homo sapiens, MOLM-14 cell): Pim-1 Kinase Phosphorylates and Stabilizes 130 kDa FLT3 and Promotes Aberrant STAT5 Signaling in Acute Myeloid Leukemia with FLT3 Internal Tandem Duplication[...]Pim-1 inhibition also decreased phosphorylation of FLT3 at tyrosine 591 and of STAT5, and expression of Pim-1 itself, consistent with inhibition of the FLT3-ITD-STAT5 signaling pathway.

PIM1 up-regulates the activity of MYC [nuclear factor] by phosphorylation.
  Evidence (PMID 25280219; Homo sapiens): FLT3-ITD kinase may regulate c-MYC through STAT5-induced enhancement of PIM kinases (Choudhary et al., 2009), which can modulate c-MYC stability and activity via phosphorylation (van der Lugt et al., 1995s). This is supported by the observation that FLT3-ITD CD34+ cells showed higher PIM activity compared to cells expressing FLT3-WT, indicated by increased expression of the PIM targets including p-BAD (Ser112), p-4EBP1 (Thr37/46), and p-c-MYC (Ser62) (Figure 6C); and by the observation that siRNA-mediated inhibition of PIM1, but not PIM2, expression resulted in significantly decreased p-c-MYC (Ser62), c-MYC, and SIRT1 expression in MV4-11 cells

KDM5A (Lysine-specific demethylase 5A) destabilizes PTEN by transcriptional regulation.
  Evidence (PMID 31374292; Homo sapiens): The retinoblastoma binding protein 2 (RBP2) belongs to the KDM5 family, and is also known as JARID1A or KDM5A. We found that histone H3 lysine 4 (H3K4) demethylase RBP2 expression is negatively correlated with BCR-ABL expression, which suggests a regulatory link between these two genes. We also discovered that RBP2 mediates the dephosphorylation of BCR-ABL by directly downregulating PTEN expression, depending on histone demethylase activity, while PTEN targets protein phosphatase activity of BCR-ABL, a phosphatase which directly dephosphorylates BCR-ABL.

IDH2 (Isocitrate dehydrogenase [NADP], mitochondrial) up-regulates the quantity of 2-oxoglutarate(2-) (small molecule) by chemical modification.
  Evidence (PMID 29090344; Homo sapiens): Two of the most commonly mutated genes in AML encode for two isoforms of isocitrate dehydrogenase (IDH), IDH1 and IDH2. IDH1 and IDH2 are two isoforms of isocitrate dehydrogenase that perform crucial roles in cellular metabolism. Somatic mutations in either of these two genes impart a neomorphic enzymatic activity upon the encoded enzymes resulting in the ability to convert α-ketoglutarate (αKG) into the oncometabolite R2-hydroxyglutarate (R2-HG), which can competitively inhibit multiple αKG-dependent dioxygenases.

CBLB (E3 ubiquitin-protein ligase CBL-B) down-regulates the activity of KIT [receptor] by ubiquitination.
  Evidence (PMID 15315962; Homo sapiens): KIT binds to and induces the phosphorylation of Cbl proteins, which in turn act as E3 ligases, mediating the ubiquitination and degradation of KIT and themselves. Tyrosine kinase binding and RING finger domains of Cbl are essential for Cbl-mediated ubiquitination and degradation of KIT.

CBLB down-regulates the activity of FLT3 [receptor] by ubiquitination.
  Evidence (PMID 19276253; Mus musculus, BA/F3 cell): Functionally, CBL negatively regulated FMS-like tyrosine kinase 3 (FLT3) activity and interacted with human FLT3 via the autophosphorylation sites Y589 and Y599 and colocalized in vivo.

BCORL1 (BCL-6 corepressor-like protein 1) up-regulates the activity of CTBP1 by binding.
  Evidence (PMID 17379597; Homo sapiens, HEK-293T cell): BCoR-L1 also interacts with the CtBP corepressor through a CtBP-interacting motif in its amino terminus. Furthermore, BCoR-L1 is located on the E-cadherin promoter, a known CtBP-regulated promoter, and represses the E-cadherin promoter activity in a reporter assay.

ASXL2 (Putative Polycomb group protein ASXL2) increases the expression of TET2 by transcriptional regulation (indirect).
  Evidence (PMID 28516957; Homo sapiens): Interestingly, this identified a number of genes known to promote leukemogenesis (either alone or in the context of AML1-ETO leukemia) as differentially expressed by ASXL2 loss. These include downregulation of TET2 as well as NOTCH2 with ASXL2 loss in human AML1-ETO-expressing cells, downregulation of which have been previously shown to functionally promote myeloid leukemogenesis when altered in expression

PHF6 (PHD finger protein 6) down-regulates UBTF [nuclear factor] by binding.
  Evidence (PMID 23229552; Homo sapiens, leukemia cell): We demonstrate that phf6 is a nucleolus, ribosomal rna promoter-associated protein. Phf6 directly interacts with upstream binding factor (ubf) through its phd1 domain and suppresses ribosomal rna (rrna) transcription by affecting the protein level of ubf

SH2B3 (SH2B adapter protein 3) down-regulates the activity of JAK2 by binding.
  Evidence (PMID 18618018; Mus musculus, 32D cell): we identified Lnk as a physiological negative regulator of JAK2 in stem cells and TPO/Mpl/JAK2/Lnk as a major regulatory pathway in controlling stem cell self-renewal and quiescence. we identify a direct interaction between Lnk and the Mpl/JAK2 complex that regulates various HSC functions.

SH2B3 represses the expression of BCL2L1 by transcriptional regulation (indirect).
  Evidence (PMID 22101255; Homo sapiens): Our results indicated that lnk/sh2b3 constrains expression of bcl-xl and participates in the regulation of hsc homeostasis by maintaining proper responses against various proapoptotic stimuli.

AML1-ETO (fusion protein) down-regulates the activity of CEBPA [nuclear factor] by binding.
  Evidence (PMID 11283671; Homo sapiens, leukemia cell): Here we show that AML1–ETO blocks C/EBPα –dependent activation of its own promoter and thereby inhibits autoregulation.
  Evidence (PMID 11283671; Homo sapiens, U-937 cell): AML1–ETO inhibits CEBPA autoregulation in myeloid cells.[…]It was also demonstrated that AML1–ETO and C/EBPα physically interact in vivo.

AML1-ETO (fusion protein) up-regulates the activity of AP1 (complex) [nuclear factor] by binding.
  Evidence (PMID 10208431; Homo sapiens, Kasumi-1 cell): The AML1/ETO fusion protein is essential to the development of t(8;21) acute myeloid leukemia (AML) and is well recognized for its dominant-negative effect on the coexisting wild-type protein AML1. On physical interaction, AML1/ETO can form a complex with wild-type AML1 on chromatin, and the runt homology domain of both proteins are responsible for their interactions. More importantly, the relative binding signals of AML1 and AML1/ETO on chromatin determine which genes are repressed or activated by AML1/ETO. Further analysis of coregulators indicates that AML1/ETO transactivates gene expression through recruiting AP-1 to the AML1/ETO-AML1 complex. AML1/ETO transactivates gene expression through recruiting AP-1 to the AML1/ETO-AML1 complex

AML1-ETO (fusion protein) down-regulates the activity of SPI1 [nuclear factor] by binding.
  Evidence (PMID 18519037; Homo sapiens, CV-1 cell): We found that AML1-ETO is able to inhibit Sp1 transactivity. We also found that this inhibition of Sp1 transactivity by AML1-ETO is achieved by interaction between Sp1 and RUNT domain of AML1

AML1-ETO (fusion protein) increases the expression of PTGS2 by transcriptional regulation (indirect).
  Evidence (PMID 23645839; Mus musculus, bone marrow cell): AML1-ETO (AE) is an oncogene that plays an important role in inducing self-renewal of hematopoietic stem/progenitor cells (HSPCs), leading to the development of leukemia stem cells. Here, we show that AE also induces expression of the Cox-2 gene and activates β-catenin in mouse bone marrow cells.

AML1-ETO (fusion protein) represses the expression of PTPRC [receptor] by transcriptional regulation (indirect).
  Evidence (PMID 22740448; Mus musculus, leukemia cell): Chromosome translocation 8q22;21q22 [t(8;21)] is commonly associated with acute myeloid leukemia (AML), and the resulting AML1-ETO fusion proteins are involved in the pathogenesis of AML. To identify novel molecular and therapeutic targets, we performed combined gene expression microarray and promoter occupancy (ChIP-chip) profiling using Lin(-)/Sca1(-)/cKit(+) cells, the major leukemia cell population, from an AML mouse model induced by AML1-ETO9a (AE9a).CD45, a protein tyrosine phosphatase and a negative regulator of cytokine/growth factor receptor and JAK/STAT signaling, is among those targets. Its expression is substantially down-regulated in leukemia cells. Consequently, JAK/STAT signaling is enhanced.

AML1-ETO (fusion protein) down-regulates the activity of JUN [nuclear factor] by binding.
  Evidence (PMID 12393465; Homo sapiens, Kasumi-1 cell; RUNX1-RUNX1T1 fusion protein (AML-ETO)): Here we show that AML1-ETO blocks the transcriptional activity of PU.1 by displacing its coactivator c-Jun.

AML1-ETO (fusion protein) increases the expression of KIT [receptor] by transcriptional regulation (indirect).
  Evidence (PMID 29236325; Homo sapiens): We report here that AML1/ETO transactivates c-KIT expression through directly binding to and mediating the long-range interaction between the promoter and intronic enhancer regions of c-KIT.

AML1-ETO (fusion protein) represses the expression of JAK2 by transcriptional regulation (indirect).
  Evidence (PMID 22740448; Mus musculus, leukemia cell): Chromosome translocation 8q22;21q22 [t(8;21)] is commonly associated with acute myeloid leukemia (AML), and the resulting AML1-ETO fusion proteins are involved in the pathogenesis of AML. To identify novel molecular and therapeutic targets, we performed combined gene expression microarray and promoter occupancy (ChIP-chip) profiling using Lin(-)/Sca1(-)/cKit(+) cells, the major leukemia cell population, from an AML mouse model induced by AML1-ETO9a (AE9a).CD45, a protein tyrosine phosphatase and a negative regulator of cytokine/growth factor receptor and JAK/STAT signaling, is among those targets. Its expression is substantially down-regulated in leukemia cells. Consequently, JAK/STAT signaling is enhanced.

AML1-ETO (fusion protein) down-regulates CDKN2A by transcriptional regulation.
  Evidence (PMID 12091906; Homo sapiens): We have identified the p14(ARF) tumor suppressor, a mediator of the p53 oncogene checkpoint, as a direct transcriptional target of AML1 ETO.

NUP98 Fusion (fusion protein) increases the expression of CDK6 by transcriptional regulation (indirect).
  Evidence (PMID 32344427; Homo sapiens): NUP98-fusion proteins directly regulate leukemia-associated gene expression programs in AML. CDK6 expression is under direct transcriptional control of NUP98-fusions and NUP98-fusion AML is particularly sensitive to CDK6 inhibition.

CBFbeta-MYH11 (fusion protein) down-regulates Differentiation (phenotype) (indirect).
  Evidence (PMID 29958106; Homo sapiens): In adult hematopoiesis, allelic CBFβ-SMMHC expression alters hematopoietic stem cell (HSC) differentiation, with clonal expansion of the short-term HSCs and pre-leukemic myeloid progenitor cells

CBFbeta-MYH11 (fusion protein) represses the expression of TP53 [nuclear factor] by transcriptional regulation (indirect).
  Evidence (PMID 9834241; Mus musculus): CBFbeta-SMMHC, Expressed in M4eo Acute Myeloid Leukemia, Reduces p53 Induction and Slows Apoptosis in Hematopoietic Cells Exposed to DNA-damaging Agents Reduced p53 induction may be caused in part by direct inhibition of p53 gene transcription, because p53 mRNA levels were reduced by CBFβ-SMMHC. Attenuated p53 induction and slowed apoptosis may contribute to leukemogenesis by CBFβ-SMMHC.

CBFbeta-MYH11 (fusion protein) down-regulates the activity of RUNX1 [nuclear factor] by binding.
  Evidence (PMID 29958106; Homo sapiens): The genes encoding CBFβ and RUNX1 are frequent targets of mutations in hematologic malignancies. The chromosome inversion inv(16)(p13;q22), found in 8% of acute myeloid leukemia (AML) cases, fuses the CBFB and MYH11 genes to produce the leukemic oncoprotein CBFβ-SMMHC. This fusion protein has higher affinity and altered stoichiometry for RUNX1 relative to the native CBFβ (Cao et al., 1997; Lukasik et al., 2002). During development, CBFβ-SMMHC expression blocks definitive hematopoiesis and embryos die at mid-gestation (Castilla et al., 1996), a similar phenotype to that of Runx1- and Cbfb-knock out embryos (Wang et al., 1996a; Wang et al., 1996b), indicating that CBFβ-SMMHC has a dominant negative effect on RUNX function.

CBFbeta-MYH11 (fusion protein) down-regulates the activity of TP53 [nuclear factor] by binding.
  Evidence (PMID 26387755; Mus musculus, 32D cell): Here, we show that p53 activity is inhibited in inv(16)+ AML LSCs via interactions with the CBFβ-SMMHC (CM) fusion protein and histone deacetylase 8 (HDAC8).Altogether, these results indicate that CM fusion protein binds to p53 and impairs acetylation and activation of p53.

miR-132 (microRNA) represses the expression of MECP2 [nuclear factor] by post transcriptional regulation (indirect).
  Evidence (PMID 23132946; Mus musculus): In human leukemic cells with MLL rearrangements (e.g., MONOMAC-6 and THP-1 cells), we found that ectopic expression of miR-495 could significantly inhibit cell growth/proliferation and increase apoptosis while decreasing cell viability.

miR-199a (microRNA) up-regulates the activity of MTOR.
  Evidence (PMID 26055960; Homo sapiens): Our results suggest that activating mutation of FLT3 in AML can lead, to increased expression of miR-155, which then causes down-regulation of SPI1 and CEBPB and consequently causes block of myeloid differentiation.

MIR1-1 (microRNA) down-regulates the quantity of IGF1 [extracellular] by post transcriptional regulation.
  Evidence (PMID 25477897; Homo sapiens): The down-regulation of miR-29b is thought to promote DNA hypermethylation in AML since miR-29b can directly target DNMT3A, DNMT3B, and Sp1 (a transcriptional regulator of DNMT1

MIR1-1 (microRNA) down-regulates the quantity of PAX7 [nuclear factor] by post transcriptional regulation.
  Evidence (PMID 24708856; Homo sapiens): In this study, bioinformatic prediction combined with pathway analysis and validation by qRT-PCR revealed that miR-155 expression positively correlates with the expression of the AP-1 genes c-JUN and FOS, which are known to induce myeloid differentiation

all-trans-retinoic acid (small molecule) [nuclear factor] destabilizes PML-RARalpha (fusion protein) by chemical inhibition.
  Evidence (PMID 19029980; Homo sapiens): Retinoic acid and arsenic synergize to clear LICs through cooperative PML-RARA degradation, this combination does not enhance differentiation.

RELA (Transcription factor p65) [nuclear factor] down-regulates the activity of NCOR2 [nuclear factor] by relocalization.
  Evidence (PMID 14982881; Mus musculus): Furthermore, overexpression of Flt3-ITD led to a partial relocalization of SMRT protein from the nucleus to the cytoplasm. This indicates that shuttling of p65 was necessary for Flt3-ITD-mediated SMRT nuclear export.

TWIST1 (Twist-related protein 1) [nuclear factor] increases the expression of mir-10b (microRNA) by transcriptional regulation (indirect).
  Evidence (PMID 23132946; Homo sapiens): We then showed that ectopic expression of MLL fusion genes in both human and mouse normal hematopoietic stem/progenitor cells could significantly down-regulate endogenous expression of miR-495 and that the depletion of MLL fusions resulted in the up-regulation of miR-495. Thus, our data suggest that there is an MLL-fusion–mediated negative regulation of the production of miR-495 in hematopoietic cells.

KLF2 (Krueppel-like factor 2) [nuclear factor] up-regulates the quantity of mir-143 (microRNA) by transcriptional regulation.
  Evidence (PMID 25477897; Homo sapiens): Overexpression of miR-155 leads to the activation of the PI3K-Akt pathway through negative regulation of Src Homology 2 domain-containing Inositol-5-Phosphatase (SHIP1).

NfKb-p65/p50 (complex: NFKB1, RELA) [nuclear factor] up-regulates the quantity of miR-155 (microRNA) by transcriptional regulation (indirect).
  Evidence (PMID 26055960; Homo sapiens): Our results suggest that activating mutation of FLT3 in AML can lead, to increased expression of miR-155, which then causes down-regulation of SPI1 and CEBPB and consequently causes block of myeloid differentiation.

PTPRC (Receptor-type tyrosine-protein phosphatase C) [receptor] down-regulates the activity of JAK2 by dephosphorylation at Tyr1008 (LPQDKEYyKVKEPGE), Tyr1007 (VLPQDKEyYKVKEPG).
  Evidence (PMID 11201744; Mus musculus, BMMC cell): CD45 is a JAK phosphatase and negatively regulates cytokine receptor signalling
  Evidence (PMID 11201744; Mus musculus): CD45 is a JAK phosphatase and negatively regulates cytokine receptor signalling these results show that CD45 dephosphorylates functionally important tyrosine residues. It should be noted that, as with our phosphatase assays in vitro, Tyr 1022 and Tyr 1023 of JAK1, Tyr 1007 and Tyr 1008 of JAK2, and Tyr 1054 and Tyr 1055 of Tyk2 are indeed hyperphosphorylated in cd45-deficient cells
  Evidence (PMID 24252238; Homo sapiens): Src homology-2 (SH2) containing tyrosine phosphatase and CD45 tyrosine phosphatase play a major role in modulating JAK-STAT pathway. SH2 containing tyrosine phosphatases include SHP1 and SHP2 (shatterproof 1 & 2). Their SH2 domains allow attachment to the phospho-tyrosine residues present on activated receptors, JAKs or STAT proteins, leading to dephosphorylation of the substrates.

KIT (Mast/stem cell growth factor receptor Kit) [receptor] up-regulates the activity of JAK2 by binding.
  Evidence (PMID 15526160; Homo sapiens): C-Kit stimulates rapid and transient tyrosine phosphorylation of JAK2. JAK2 was found to be constitutively associated with c-Kit, with increased association after ligand stimulation of c-Kit

KIT [receptor] up-regulates the activity of PTPN11 by phosphorylation.
  Evidence (PMID 22806893; Mus musculus, 32D cell): SHP2 can be phosphorylated at 2 C-terminal tyrosyl residues by receptor tyrosine kinases, including KIT as well as cytosolic tyrosine kinases, including Src and Abl. The level of tyrosyl phosphorylation of SHP2 has been associated with its recruitment to the receptor.Thus, pharmacologic inhibition of SHP2 phosphatase function might permit SHP2 to return to its inactive conformation resulting in reduced tyrosine phosphorylation.

KIT [receptor] up-regulates the activity of GRB2 by binding; regulator modified by phosphorylation:Tyr703.
  Evidence (PMID 10377264; Homo sapiens): We furthermore demonstrate that the adapter protein Grb2 is a specific binding partner for both phosphorylated Tyr-703 and phosphorylated Tyr-936, whereas the adapter protein Grb7 binds selectively to phosphorylated Tyr-936.

KIT [receptor] up-regulates the activity of PI3K (complex) by binding.
  Evidence (PMID 18179858; Mus musculus, bone marrow): KIT mutations within the carboxy-terminal region of the cytoplasmic tyrosine kinase domain (TK2), such as KITD816V, stabilize the KIT activation loop conformation in its active form.Previous studies have demonstrated hyperactivation of p85α regulatory subunit of class IA phosphatidylinositol-3-kinase (PI3K) in cell lines expressing the activation loop mutant of KIT. Although p85α is hyperphosphorylated and constitutively bound to KITD814V in cell-line models.

KIT [receptor] up-regulates the activity of PI3K (complex).
  Evidence (PMID 7509796; Chlorocebus aethiops, COS-1 cell): Tyrosine residue 719 of the c-kit receptor is essential for binding of the P85 subunit of phosphatidylinositol (PI) 3-kinase and for c-kit-associated PI 3-kinase activity in COS-1 cells

KIT [receptor] up-regulates the activity of PI3K (complex) by phosphorylation.
  Evidence (PMID 15526160; Homo sapiens, mast cell): Activation of PI3-kinase by c-Kit has been linked to mitogenesis, differentiation, survival, adhesion, secretion and actin cytoskeletal reorganization. In c-Kit, Y721 has been found to directly interact with PI3-kinase

FLT3 (Receptor-type tyrosine-protein kinase FLT3) [receptor] increases the expression of miR-155 (microRNA) by transcriptional regulation.
  Evidence (PMID 25477897; Mus musculus): The three miR-29 family members in mouse bone marrow cells reduced the level of TET2 as well as its metabolic by-product, 5hmC

FLT3 [receptor] represses the expression of CEBPA [nuclear factor] by transcriptional regulation (indirect).
  Evidence (PMID 14592841; Mus musculus): Thus, induction of C/EBPα and PU.1 expression is inhibited in 32D cells due to the expression of FLT3/ITD
  Evidence (PMID 16146838; Homo sapiens): Oncogenic mutations of Flt3 also result in the activation of aberrant signaling pathways, including strong activation of STAT5, induction of STAT target genes, and repression of myeloid transcription factors c/EBP-3 and Pu.1.

FLT3 [receptor] up-regulates the activity of RUNX1 [nuclear factor] (indirect).
  Evidence (PMID 28213513; Homo sapiens): Our finding that RUNX1 protein levels are dependent on FLT3-ITD signaling in AML cells and that, together, they synergize to generate AML. […]Our work demonstrated that Tyr phosphorylation within the ID region of RUNX1 is critical for its oncogenic potential,

FLT3 [receptor] down-regulates the activity of NCOR2 [nuclear factor] by relocalization (indirect).
  Evidence (PMID 14982881; Mus musculus): We report here that the Flt3-ITD interferes with the transcriptional and biologic action of the PLZF transcriptional repressor. In the presence of Flt3-ITD, PLZF-SMRT interaction was reduced, transcriptional repression by PLZF was inhibited, and PLZF-mediated growth suppression of leukemia cells was partially blocked. Furthermore, overexpression of Flt3-ITD led to a partial relocalization of SMRT protein from the nucleus to the cytoplasm.

FLT3 [receptor] down-regulates the quantity of PTPN6 by transcriptional regulation (indirect).
  Evidence (PMID 15574429; Homo sapiens, TF-1 cell): Furthermore, a small but reproducible growth/survival advantage was observed in both TF-1 and TF-1/ITD cells when SHP-1 expression was knocked down by RNAi. Taken together, these data provide the first evidence that suppression of SHP-1 by FLT3/ITD signaling may be another mechanism contributing to the transformation by FLT3/ITD mutations

FLT3 [receptor] up-regulates the activity of ERK1/2 (protein family) (indirect).
  Evidence (PMID 30552988; Homo sapiens): Oncogenic, constitutively active mutants of FLT3 are known to be expressed in acute myeloid leukemia and to correlate with poor prognosis. Activation of the receptor mediates cell survival, cell proliferation and differentiation of cells. Several of the signal transduction pathways downstream of FLT3 have been shown to include various members of the SRC family of kinases (SFKs). They are involved in regulating the activity of RAS/ERK pathways through the scaffolding protein GAB2 and the adaptor protein SHC.
  Evidence (PMID 14981546; Mus musculus): These data confirm previous findings that FLT3 receptors with ITD mutations efficiently trigger the activation of ERK, STAT5 and Akt in the absence of FL stimulation.

FLT3 [receptor] increases the expression of ID1 [nuclear factor] by transcriptional regulation (indirect).
  Evidence (PMID 18559972; Mus musculus): In this study, we used specific tyrosine kinase inhibitors to identify critical target genes that are regulated by oncogenic tyrosine kinases. Using oligonucleotide microarrays, we identified genes that are either up- or down-regulated by selective small molecule inhibitors that target the ABL, PDGFβR, or FLT3 kinases. Genes induced by these inhibitors are presumably repressed by activated tyrosine kinases.Among these genes, we detected a 5- to 50-fold reduction in Id1 expression when the cancer cells were treated with inhibitors.

FLT3 [receptor] up-regulates the activity of SHC1 by phosphorylation at Tyr427 (ELFDDPSyVNVQNLD), Tyr350 (EPPDHQYyNDFPGKE), Tyr349 (EEPPDHQyYNDFPGK).
  Evidence (PMID 10482988; Homo sapiens): Intracellular FLT3 signaling involves tyrosine phosphorylation of several cytoplasmic proteins including SHC. We have found that upon FLT3 activation SHC phosphorylation occurs at tyrosine 239/240 and 313.
  Evidence (PMID 15769897; Mus musculus, 32D cell): we observed constitutive activation of Erk-1 and Erk-2, Akt, and of Shc by both Flt3-ITD and Flt3-D835Y

FLT3 [receptor] represses the expression of PTPN6 by transcriptional regulation (indirect).
  Evidence (PMID 15574429; Homo sapiens): Expression of FLT3/ITD induces down-regulation of SHP-1 expression and activity

FLT3 [receptor] up-regulates the activity of PTPN11 by binding; regulator modified by phosphorylation:Tyr599.
  Evidence (PMID 16684964; Mus musculus, 32D cell): Y599 was additionally found to interact with the protein tyrosine phosphatase SHP2 in a phosphorylation-dependent manner. As Y599F-Flt3-32D was unable to associate with and to phosphorylate SHP2 and since silencing of SHP2 in WT-Flt3-expressing cells mimicked the Y599F-Flt3 phenotype, we hypothesize that recruitment of SHP2 to pY599 contributes to FL-mediated Erk activation and proliferation.

FLT3 [receptor] up-regulates the activity of GRB2 by binding.
  Evidence (PMID 10080542; Mus musculus): FL stimulation induces association of Grb2 with Flt3, SHP-2,and Shc

FLT3 [receptor] increases the expression of PARP1 [nuclear factor] by transcriptional regulation (indirect).
  Evidence (PMID 21228325; Mus musculus): Interestingly, quantitative RT-PCR analysis demonstrated a 2-fold increase in PARP-1 expression. Western blotting analysis of protein nuclear extracts from FLT3/ITD B-cells confirmed that PARP1 was up-regulated, compared with wild-type controls

FLT3 [receptor] up-regulates the activity of AKT (protein family) by phosphorylation.
  Evidence (PMID 14981546; Mus musculus, BA/F3 cell): These data confirm previous findings that FLT3 receptors with ITD mutations efficiently trigger the activation of ERK, STAT5 and Akt in the absence of FL stimulation.

FLT3 [receptor] up-regulates the activity of CTNNB1 by phosphorylation.
  Evidence (PMID 17851558; Homo sapiens, acute myeloid leukemia cell): Endogenous beta-catenin co-immunoprecipitated with endogenous activated FLT3, and recombinant activated FLT3 directly phosphorylated recombinant beta-catenin. Finally, FLT3 inhibitor decreased tyrosine phosphorylation of beta-catenin in leukemia cells obtained from FLT3-ITD-positive AML patients. These data demonstrate that FLT3 activation induces beta-catenin tyrosine phosphorylation and nuclear localization, and thus suggest a mechanism for the association of FLT3 activation and beta-catenin oncogeneic signaling in AML.

FLT3 [receptor] up-regulates the activity of AKT (protein family) (indirect).
  Evidence (PMID 16266983; Homo sapiens): We show that the presence of Flt3-ITD constitutively activates Akt (PKB), a key serine-threonine kinase within the phosphatidylinositol 3-kinase pathway.

FLT3 [receptor] up-regulates the activity of STAT5A [nuclear factor] by phosphorylation at Tyr694 (LAKAVDGyVKPQIKQ).
  Evidence (PMID 12796379; Mus musculus, BA/F3 cell): FLT3-ITDs induced a strong activation of STAT5. FLT3-ITD mutants induce an autophosphorylation of the receptor, interleukin 3-independent growth in Ba/F3 cells, and a strong STAT5 and mitogen-activated protein kinase (MAPK) activation.
  Evidence (PMID 17356133; Mus musculus, 32D cell): in vitro kinase assays revealed that STAT5 is a direct target of Flt3

FLT3 [receptor] up-regulates the activity of GRB10 by binding.
  Evidence (PMID 23246379; Mus musculus, BA/F3 cell): These results suggest that Grb10 binds to both normal and oncogenic FLT3 and induces PI3K–Akt and STAT5 signaling pathways resulting in an enhanced proliferation, survival and colony formation of hematopoietic cells.

FLT3 [receptor] increases the expression of FZD4 [receptor] by transcriptional regulation (indirect).
  Evidence (PMID 15650056; Mus musculus, 32D cell): AML-typical Flt3 mutations induce the expression of Frizzled-4 on the mRNA and protein level, mimicking the effects of IL-3.

FLT3 [receptor] up-regulates the activity of PI3K (complex) (indirect).
  Evidence (PMID 23246379; Mus musculus, BA/F3 cell): Grb10 transduces signal from FLT3 by direct interaction with p85 and Ba/F3-FLT3-ITD cells expressing Grb10 exhibits higher STAT5 activation. These results suggest that Grb10 binds to both normal and oncogenic FLT3 and induces PI3K-Akt and STAT5 signaling pathways resulting in an enhanced proliferation, survival and colony formation of hematopoietic cells.

FLT3 [receptor] up-regulates the activity of RAC1 (indirect).
  Evidence (PMID 18192505; Mus musculus): Inhibition of FLT3/ITD leads to a small decrease in RAC1 activity

FLT3 [receptor] down-regulates the activity of ZBTB16 [nuclear factor] (indirect).
  Evidence (PMID 14982881; Mus musculus, HEK-293T cell): We report here that the Flt3-ITD interferes with the transcriptional and biologic action of the PLZF transcriptional repressor. In the presence of Flt3-ITD, PLZF-SMRT interaction was reduced, transcriptional repression by PLZF was inhibited, and PLZF-mediated growth suppression of leukemia cells was partially blocked. Furthermore, overexpression of Flt3-ITD led to a partial relocalization of SMRT protein from the nucleus to the cytoplasm.

FLT3 [receptor] down-regulates the activity of PTPRJ [receptor] (indirect).
  Evidence (PMID 22438257; Mus musculus): Taken together, the described findings supported the notion that FLT3 ITD causes reduced DEP-1 activity compared with cells expressing WT FLT3 rather than alterations in mRNA or protein levels.

2-oxoglutarate(2-) (small molecule) up-regulates the activity of TET2 by binding.
  Evidence (PMID 25699704; Homo sapiens): A second group of AML patients (15%–33% of all cases) harbor mutations in either the isocitrate dehydrogenase (IDH) 1 or 2 gene (Shih et al., 2012). These enzymes produce α-ketoglutarate (α-KG), which is required for TET activity.

JAK2 (Tyrosine-protein kinase JAK2) down-regulates the activity of JAK2 by phosphorylation at Tyr570 (VRREVGDyGQLHETE), Ser523 (GVSDVPTsPTLQRPT).
  Evidence (PMID 21841788; Homo sapiens): The jak2 jh2 domain functions as a negative regulator and is presumed to be a catalytically inactive pseudokinase, but the mechanism(s) for its inhibition of jak2 remains unknown. Here we show that jh2 is a dual-specificity protein kinase that phosphorylates two negative regulatory sites in jak2: ser523 and tyr570.
  Evidence (PMID 15143187; Homo sapiens, HEK-293 cell): JAK2 is autophosphorylated on tyrosines 221 and 1007. tyrosines 221 and 570 in JAK2 may serve as regulatory sites in JAK2, with phosphorylation of tyrosine 221 increasing kinase activity and phosphorylation of tyrosine 570 decreasing kinase activity

JAK2 up-regulates the activity of JAK2 by phosphorylation at Tyr221 (IRAKIQDyHILTRKR), Tyr637 (KFGSLDTyLKKNKNC), Tyr813 (NSLFTPDyELLTEND), Tyr201 (DQTPLAIyNSISYKT), Tyr1007 (VLPQDKEyYKVKEPG), Tyr972 (EYLGTKRyIHRDLAT).
  Evidence (PMID 15143187; Homo sapiens, HEK-293 cell): JAK2 is autophosphorylated on tyrosines 221 and 1007. tyrosines 221 and 570 in JAK2 may serve as regulatory sites in JAK2, with phosphorylation of tyrosine 221 increasing kinase activity and phosphorylation of tyrosine 570 decreasing kinase activity
  Evidence (PMID 19364823; Homo sapiens, HEK-293 cell; 16705160:The effect of Ser523 on Jak2 function was independent of Tyr570-mediated inhibition.): Analysis of in vitro autophosphorylated jak2while cytokine receptor stimulation mediates the phosphorylation of both tyr317 and tyr637, these residues oppositely regulate jak2-dependent signaling: the mutation of tyr317 enhances jak2 function, suggesting a role for the phosphorylation of tyr317 in the inhibition of jak2. Conversely, mutation of tyr637 reduces jak2 signaling, suggesting a role for the phosphorylation of this residue in the activation of jak2.
  Evidence (PMID 15121872; Homo sapiens, HEK-293 cell; 16705160:The effect of Ser523 on Jak2 function was independent of Tyr570-mediated inhibition.): Tyrosine 813 is a site of jak2 autophosphorylation critical for activation of jak2 by sh2-b betawe show that phosphorylation of tyrosine 813 is required for the sh2 domain-containing adapter protein sh2-b beta to bind jak2 and to enhance the activity of jak2 and stat5b.
  Evidence (PMID 17027227; Chlorocebus aethiops, COS-7 cell): Site of Jak2 tyrosine autophosphorylation; namely, tyrosine 201. Jak2 tyrosine residue 201 was the principal mediator of SHP-2 binding as conversion of this tyrosine residue to phenylalanine abolished this interaction
  Evidence (PMID 9111318; in vitro): Multiple autophosphorylation sites on Jak2, including Y1007 and Y1008. Activation of Jak2 catalytic activity requires phosphorylation of Y1007 in the kinase activation loop.
  Evidence (PMID 20304997; Homo sapiens, HEK-293 cell): Tyrosines 868, 966, and 972 in the kinase domain of jak2 are autophosphorylated and required for maximal jak2 kinase activity

JAK2 stabilizes MYC [nuclear factor] by binding.
  Evidence (PMID 12370803; Mus musculus): In this study, we show that Jak2 is involved in c-Myc induction by inducing c-MYC mRNA and protecting c-Myc protein from 26S proteasome-dependent degradation. These results indicate that c-Myc is a downstream target of activated Jak2 in Bcr-Abl positive cells.

JAK2 up-regulates JAK2 by phosphorylation at Tyr221 (IRAKIQDyHILTRKR), Tyr966 (QICKGMEyLGTKRYI), Tyr868 (GSVEMCRyDPLQDNT).
  Evidence (PMID 15143187; Homo sapiens, HEK-293 cell): Autophosphorylation of jak2 on tyrosines 221 and 570 regulates its activity with phosphorylation of tyrosine 221 increasing kinase activity
  Evidence (PMID 20304997; Homo sapiens, HEK-293 cell): Tyrosines 868, 966, and 972 in the kinase domain of jak2 are autophosphorylated and required for maximal jak2 kinase activity

JAK2 acts, with unknown effect, on JAK2 by phosphorylation at Tyr1007 (VLPQDKEyYKVKEPG).
  Evidence (PMID 9111318; in vitro): Within the Jak2 kinase domain, there is a region that has considerable sequence homology to the regulatory region of the insulin receptor and contains two tyrosines, Y1007 and Y1008, that are potential regulatory sites. Y1007 and Y1008 are sites of trans- or autophosphorylation in vivo and in in vitro kinase reactions. Mutation of Y1007, or both Y1007 and Y1008, to phenylalanine essentially eliminated kinase activity, whereas mutation of Y1008 to phenylalanine had no detectable effect on kinase activity

JAK2 down-regulates JAK2 by phosphorylation at Tyr317 (TEQDLQLyCDFPNII).
  Evidence (PMID 19364823; Homo sapiens, HEK-293 cell; 16705160:the phosphorylation of Jak2 on Ser523 inhibits Jak2 activity and represents a novel mechanism for the regulation of Jak2-dependent cytokine signaling.): Analysis of in vitro autophosphorylated jak2while cytokine receptor stimulation mediates the phosphorylation of both tyr317 and tyr637, these residues oppositely regulate jak2-dependent signaling: the mutation of tyr317 enhances jak2 function, suggesting a role for the phosphorylation of tyr317 in the inhibition of jak2. Conversely, mutation of tyr637 reduces jak2 signaling, suggesting a role for the phosphorylation of this residue in the activation of jak2.

JAK2 increases the expression of MYC [nuclear factor] by transcriptional regulation (indirect).
  Evidence (PMID 12370803; Mus musculus): In this study, we show that Jak2 is involved in c-Myc induction by inducing c-MYC mRNA and protecting c-Myc protein from 26S proteasome-dependent degradation. These results indicate that c-Myc is a downstream target of activated Jak2 in Bcr-Abl positive cells.

JAK2 up-regulates the activity of CSF2RA/CSF2RB (complex) [receptor] by phosphorylation.
  Evidence (PMID 19436055; Homo sapiens, monocyte, skeletal muscle): The GM-CSF receptor does not have intrinsic tyrosine kinase activity, but associates with the tyrosine kinase Jak2 that is required for βc transphosphorylation and the initiation of signaling and biological activity

JAK2 up-regulates the activity of STAT5A [nuclear factor] by phosphorylation.
  Evidence (PMID 9575217; Homo sapiens, macrophage): Jak2 kinase induces tyrosine phosphorylation, dimerization, nuclear translocation, and dna binding of a concomitantly expressed stat5 protein

JAK2 up-regulates the activity of STAT3 by phosphorylation at Tyr705 (DPGSAAPyLKTKFIC).
  Evidence (PMID 9575217; Homo sapiens, Hep-G2 cell): Inactive cytoplasmic STATs are recruited to the activated receptor by docking of the STAT SH2 domain to selected receptor tyrosine phosphopeptides, where they are in turn phosphorylated on a single tyrosine by Jak kinases. Has been identified tyrosine 705 of Stat3 as the likely site of phosphorylation by Jak kinases during signal transduction.

JAK2 up-regulates STAT5A [nuclear factor] by phosphorylation at Tyr694 (LAKAVDGyVKPQIKQ).
  Evidence (PMID 9575217; Saccharomyces cerevisiae): Our mutational analysis suggests that the Stat5 SH2 domain is essential for the interaction with Jak2 and that the kinase domain of Jak2 is sufficient for Jak2-Stat5 interaction. Therefore, the Jak kinase domain may be all that is needed to cause Stat phosphorylation in situations where receptor docking is dispensable. [...] Most obviously, mutation of Tyr694 (Stat5a) or Tyr699 (Stat5b) to phenylalanine abolishes phosphorylation

PTGS2 (Prostaglandin G/H synthase 2) up-regulates the quantity of prostaglandin E2(1-) (small molecule) by chemical modification.
  Evidence (PMID 16540375; Homo sapiens): Arachidonic acid is transformed into PGE2 via cyclooxygenase (COX) enzymes and terminal prostaglandin E synthases (PGES)

MTOR (Serine/threonine-protein kinase mTOR) up-regulates Proliferation (phenotype) (indirect).
  Evidence (PMID 15829723; Homo sapiens, skeletal muscle): Phosphorylation of mTOR by Akt leads to mTOR activation (40, 52) and the subsequent activation of p70S6K (47). This latter event has great potential importance for the promotion of muscle growth by the IGF-I/Akt/mTOR pathway, because p70S6k is a potent stimulator of protein synthesis that can be activated by increases in muscle contraction
  Evidence (PMID 20508131; Homo sapiens, HEK-293 cell): The mammalian target of rapamycin complex 1 (mTORC1) integrates mitogen and nutrient signals to control cell proliferation and cell size.

MTOR up-regulates the activity of AKT (protein family) by phosphorylation at Ser473 (RPHFPQFsYSASGTA); acting in mTORC2.
  Evidence (PMID 21592956; Homo sapiens, blood platelet): Protein kinase B (PKB, Akt) is a Ser/Thr kinase involved in the regulation of cell survival, proliferation, and metabolism and is activated by dual phosphorylation on Thr(308) in the activation loop and Ser(473) in the hydrophobic motif. It plays a contributory role to platelet function, although little is known about its regulation. In this study, we investigated the role of the mammalian target of rapamycin complex (mTORC)-2 in Akt regulation using the recently identified small molecule ATP competitive mTOR inhibitors PP242 and Torin1.
  Evidence (PMID 15718470; Homo sapiens, HT-29 cell, A-549 cell): The rictor-mtor complex directly phosphorylated akt/pkb on ser473 in vitro and facilitated thr308 phosphorylation by pdk1

PTEN (Phosphatidylinositol 3,4,5-trisphosphate 3-phosphatase and dual-specificity protein phosphatase PTEN) up-regulates the activity of PTEN by dephosphorylation at Thr382 (DHYRYSDtTDSDPEN), Ser380 (EPDHYRYsDTTDSDP), Thr383 (HYRYSDTtDSDPENE).
  Evidence (PMID 22413754; Homo sapiens): Overall, our results suggest that PTEN autodephosphorylation may be a critical event in this process; thus a major protein substrate for PTEN may be PTEN itself. Various studies have demonstrated that PTEN is itself a phosphoprotein, and that the major sites of phosphorylation are found in an acidic stretch (DHYRYSDTTDSDPENE) near the C-terminus [1]. This prompted us to consider whether PTEN may autodephosphorylate these sites

PTEN down-regulates the activity of BCR-ABL (fusion protein) by dephosphorylation.
  Evidence (PMID 31374292; Homo sapiens, chronic myeloid leukemia cell): PTEN targets the protein phosphatase activity of BCR-ABL. PTEN has the same function as PTP1B, which can regulate BCR-ABL dephosphorylation [13]. However, whether PTEN can mediate BCR-ABL dephosphorylation remains unknown. We found that under-expression of PTEN significantly upregulated phosphorylation level of BCR-ABL. In order to verify the mechanisms, co-IP assays were applied, demonstrating the ways in which PTEN and BCR-ABL interact with each other.

PTEN down-regulates STAT5A [nuclear factor] by dephosphorylation.
  Evidence (PMID 20596030; Homo sapiens): The forced expression of pten in the eol-1r cells dephosphorylated akt, erk and stat5 /eol-1r cells showed epigenetic silencing of the phosphatase and tensin homolog deleted on chromosome ten (pten) gene. Exposure of eol-1r cells to imatinib failed to dephosphorylate akt, erk and stat5, although pdgfr? Was effectively inactivated. The forced expression of pten negatively regulated these signal pathways and sensitized eol-1r cells to imatinib.

CDK6 (Cyclin-dependent kinase 6) up-regulates the activity of RUNX1 [nuclear factor] by phosphorylation at Ser276 (VHPATPIsPGRASGM).
  Evidence (PMID 21059642; Homo sapiens; The effect has been demonstrated using Q01196-8): Phosphorylation of runx1 on ser-303 by cdks leads its ubiquitin-mediated degradation during g2/m (19). We developed additional evidence that cdks phosphorylate ser-303 and found that ser-48 and ser-424 are also substrates of cdk1/cyclin b and cdk6/cyclin d3. Moreover, we demonstrated that phosphorylation of ser-48, ser-303, and ser-424 strengthens the ability of runx1 to activate transcription and to stimulate proliferation of the ba/f3 hematopoietic cell line (20).

BCL2L1 (Bcl-2-like protein 1) down-regulates Apoptosis (phenotype) (indirect).
  Evidence (PMID 9393856; Mus musculus, FL5.12 cell): Bcl-xL Expression Prevents Cytochrome c Redistribution and Subsequent Mitochondrial Depolarization during Apoptosis. Bcl-xL expression prevented both cytochrome c redistribution and mitochondrial membrane depolarization. In contrast, zVAD treatment could not prevent either cytochrome c redistribution or mitochondrial membrane depolarization in control transfectants withdrawn from IL-3. Thus, cytochrome c redistribution from mitochondria is an early apoptotic event that precedes mitochondrial membrane depolarization. Bcl-xL expression functions to inhibit both of these events. In at least some forms of cell death, the ability of Bcl-xL to regulate these mitochondrial events cannot be mimicked by caspase inhibition

CTBP1 (C-terminal-binding protein 1) represses the expression of CDKN2A by transcriptional regulation (indirect).
  Evidence (PMID 23303449; Homo sapiens): Our findings suggest an important role of CtBP1 in the transcriptional control of p16INK4a and Brca1[.]. Additionally, the inhibitor of cyclin-dependent protein kinases (CDKs), p16INK4a, whose loss has been related to the pathogenesis of melanoma, was repressed by CtBP1 as well.

TET2 (Methylcytosine dioxygenase TET2) down-regulates Proliferation (phenotype) (indirect).
  Evidence (PMID 25601757; Homo sapiens, HL-60 cell): Cell proliferation was stimulated by the knockdown of either TET2 or WT1 gene in KG-1 cells, but not additively by the co-depletion of both genes. Collectively, these results suggest that TET2 and WT1 function in the same pathway to inhibit leukemia cell proliferation and colony formation.

TET2 up-regulates the activity of WT1 [nuclear factor] by binding.
  Evidence (PMID 25601757; Homo sapiens, KG-1 cell, HL-60 cell): In this study, we demonstrate that WT1 binds directly to TET2 and recruits TET2 to specific genomic sites to regulate the expression of WT1 target genes.

CDKN2A (Tumor suppressor ARF) stabilizes TP53 [nuclear factor] (indirect).
  Evidence (PMID 12091906; Homo sapiens): P14/p19 ARF functions by antagonizing MDM2 and thereby stabilizing p53 (refs. 17,18). Thus, loss of p14/p19ARF impairs p53-mediated growth arrest and/or apoptosis in response to activated oncogenes

Genes: AFF1, AFF4, AKT1, AKT2, AKT3, ASXL1, ASXL2, BAD, BAK1, BAX, BCL2, BCL2L1, BCOR, BCORL1, BRAF, CBL, CBLB, CCNA1, CCND1, CCNT1, CDK1, CDK6, CDK9, CDKN1A, CDKN1B, CDKN2A, CEBPA, CEBPB, CSF2RA, CSF2RB, CTBP1, CTNNB1, CUX1, DNMT3A, DOT1L, DVL1, EGFR, EP300, ETV6, EZH2, FBXW7, FLT3, FLT3LG, FOS, FOXO1, FOXO3, FOXO4, FOXO6, FZD4, GRB10, GRB2, GSK3B, HES1, HHEX, HOXA9, ID1, IDH1, IDH2, IGF1, INPP5D, JAK2, JUN, KAT5, KDM5A, KIT, KITLG, KLF2, KRAS, MAP2K1, MAP2K2, MAPK1, MAPK3, MAPK8, MCL1, MDM2, MECOM, MECP2, MEIS1, MEN1, MLLT1, MTOR, MYC, NCOA1, NCOR2, NFKB1, NFYA, NFYB, NFYC, NOTCH1, NOTCH2, NOTCH3, NOTCH4, NPM1, NRAS, PARP1, PAX7, PDPK1, PHF6, PIK3CA, PIK3IP1, PIK3R1, PIM1, PIM2, PIM3, PRKAA1, PRKAA2, PRKAB1, PRKAB2, PRKAG1, PRKAG2, PRKAG3, PTEN, PTGS2, PTPN11, PTPN6, PTPRC, PTPRJ, RAC1, RAD21, RAD51, RARA, RELA, RUNX1, RXRA, SH2B3, SHC1, SIRT1, SNW1, SOS1, SOX4, SP1, SPI1, SRSF2, STAT3, STAT5A, TET2, TP53, TWIST1, UBTF, USP22, WT1, ZBTB16